Hemagglutinin-neuraminidase (gene HN, UniProt P12566, HMDBP14326)

Organism: Human parainfluenza 3 virus (strain WASH/1511/73)
EC: 3.2.1.18
Specific function: Attaches the virus to sialic acid-containing cell receptors and thereby initiating infection. Binding of HN protein to the receptor induces a conformational change that allows the F protein to trigger virion/cell membranes fusion (By similarity).Neuraminidase activity ensures the efficient spread of the virus by dissociating the mature virions from the neuraminic acid containing glycoproteins.
Domains: HN (PF00423)

Gene Ontology
Biological process: viral entry into host cell; virion attachment to host cell
Cellular component: virion membrane; host cell plasma membrane; viral envelope; integral to membrane
Molecular function: host cell surface receptor binding; exo-alpha-(2->8)-sialidase activity; exo-alpha-(2->3)-sialidase activity; exo-alpha-(2->6)-sialidase activity

References
PMID 2827373